Source: MetaCyc pathway diagram

Processes:
1. SAM + a malonyl-[acp] => SAH + a malonyl-[acp] methyl ester
   catalysed by: BioC
2. H+ + a malonyl-[acp] methyl ester + a malonyl-[acp] => acyl-carrier protein + CO2 + a 3-oxoglutaryl-[acp] methyl ester
3. H+ + NADPH + a 3-oxoglutaryl-[acp] methyl ester => NADP+ + a (3R)-3-hydroxyglutaryl-[acp] methyl ester
4. a (3R)-3-hydroxyglutaryl-[acp] methyl ester => H2O + an enoylglutaryl-[acp] methyl ester
   catalysed by: FabZ
5. NADH + H+ + an enoylglutaryl-[acp] methyl ester => NAD+ + a glutaryl-[acp] methyl ester
   catalysed by: FabI
6. a glutaryl-[acp] methyl ester + H+ + a malonyl-[acp] => CO2 + acyl-carrier protein + a 3-oxopimeloyl-[acp] methyl ester
   catalysed by: KASI
7. a 3-oxopimeloyl-[acp] methyl ester + NADPH + H+ => a (3R)-3-hydroxypimeloyl-[acp] methyl ester + NADP+
8. a (3R)-3-hydroxypimeloyl-[acp] methyl ester => an enoylpimeloyl-[acp] methyl ester + H2O
   catalysed by: FabZ
9. NADH + H+ + an enoylpimeloyl-[acp] methyl ester => a pimeloyl-[acp] methyl ester + NAD+
   catalysed by: FabI
10. H2O + a pimeloyl-[acp] methyl ester => a pimeloyl-[acp] + MeOH + H+
   catalysed by: BioJ; BioV; BioK; BioG; BioH
11. ala + H+ + a pimeloyl-[acp] => CO2 + acyl-carrier protein + 8-amino-7-oxononanoate
   catalysed by: BioF

Pathway name: 8-amino-7-oxononanoate biosynthesis I

Identifier: PWY-6519
